membrane fusion protein, copper/silver efflux system
KEGG ortholog K07798
Symbol: cusB, silB

[Pathways]
Two-component system (map02020)

[Functional classification]
KEGG Orthology (KO) > Brite Hierarchies > Protein families: signaling and cellular processes > Transporters
Transporters > Other transporters > Accessory factors involved in transport

[Genes in model organisms]
Escherichia coli K-12 MG1655: cusB

[Cross-references]
COG: COG0845
TC: 8.A.1 2.A.6.1.4 2.A.6.1.8

[References]
Bagai I et al. Substrate-linked conformational change in the periplasmic component of a Cu(I)/Ag(I) efflux system. J Biol Chem 282:35695-702 (2007) doi:10.1074/jbc.M703937200
Outten FW et al. The independent cue and cus systems confer copper tolerance during aerobic and anaerobic growth in Escherichia coli. J Biol Chem 276:30670-7 (2001) doi:10.1074/jbc.M104122200
